MNXR166817: reaction in the MetaNetX namespace

Reaction: a 1,2-diacyl-sn-glycero-3-phospho-(1D-myo-inositol) (MNXM1364165) + 2 H2O (WATER) = sn-glycero-3-phospho-1D-myo-inositol (MNXM1517) + 2 a carboxylate (MNXM739611)
Not balanced or not checked.
Compounds:
- a 1,2-diacyl-sn-glycero-3-phospho-(1D-myo-inositol) (MNXM1364165; chebi:57880), C11H16O13P*2, charge -1, SMILES [*]C(=O)OC[C@H](COP(=O)([O-])O[C@@H]1[C@H](O)[C@H](O)[C@@H](O)[C@H](O)[C@H]1O)OC([*])=O
- H2O (WATER; mnx:WATER), H2O, charge 0, SMILES [H]O[H]
- sn-glycero-3-phospho-1D-myo-inositol (MNXM1517; chebi:58444), C9H18O11P, charge -1, SMILES O=P([O-])(OC[C@H](O)CO)O[C@@H]1[C@H](O)[C@H](O)[C@@H](O)[C@H](O)[C@H]1O
- a carboxylate (MNXM739611; chebi:29067), CO2*, charge -1, SMILES [*]C(=O)[O-]

The same reaction in each source database:
- Rhea 32983: a 1,2-diacyl-sn-glycero-3-phospho-(1D-myo-inositol) + 2 H2O = sn-glycero-3-phospho-1D-myo-inositol + 2 a carboxylate + 2 H(+)
